Organism: Bacteroides thetaiotaomicron VPI-5482
EC: 2.7.1.11
Specific function: Catalyzes the phosphorylation of D-fructose 6-phosphate to fructose 1,6-bisphosphate by ATP, the first committing step of glycolysis.
Domains: PFK (PF00365)

Pathways
Biosynthesis of amino acids (map01230); Biosynthesis of secondary metabolites (map01110); Carbon metabolism (map01200); Fructose and mannose metabolism (map00051); Galactose metabolism (map00052); glycolysis; Glycolysis / Gluconeogenesis (map00010); Methane metabolism (map00680); Microbial metabolism in diverse environments (map01120); Pentose phosphate pathway (map00030); RNA degradation (map03018)

Gene Ontology
Biological process: canonical glycolysis; fructose 6-phosphate metabolic process; fructose 1,6-bisphosphate metabolic process
Cellular component: 6-phosphofructokinase complex
Molecular function: ATP binding; monosaccharide binding; identical protein binding; AMP binding; metal ion binding; fructose-6-phosphate binding; 6-phosphofructokinase activity

References
PMID 12663928

Protein: ATP-dependent 6-phosphofructokinase 1 (gene PFKA1, UniProt Q8A8R5, HMDBP13081); also called ATP-PFK 1, Phosphofructokinase 1, Phosphohexokinase 1